Pigk, phosphatidylinositol glycan anchor biosynthesis, class K (Mus musculus)

Lipid-related gene in the LIPID MAPS Proteome Database (LMP002763). Gene ID 329777. UniProt Q9CXY9, Q8BL63.

Synonyms: 3000001O05Rik
Map Location: 3 3 H4
GO function: cysteine-type endopeptidase activity (IEA); GPI-anchor transamidase activity (IEA)
GO process: attachment of GPI anchor to protein (IEA)
GO component: GPI-anchor transamidase complex (IEA)
Domains: GPI-anchor transamidase; Peptidase C13, legumain